Organism: Homo sapiens
Source: CollecTRI2
Regulator class: DNA-binding transcription factor
Content: signed links from curated resources and from text mining of abstracts (ExTRI2); counts in brackets are statements of an increase or a decrease

Repressed targets (1):
- KIT (KIT proto-oncogene, receptor tyrosine kinase): ExTRI2, NTNU Curated (0 up, 3 down); PMID 24180487

Targets with no sign in the literature, given a positive sign by the database's default rules (1):
- CDKN2A (cyclin dependent kinase inhibitor 2A): HTRI; PMID 19340300

Regulator: ZNF16 (zinc finger protein 16)
